Creb1: innate immunity interactions
Curated in InnateDB. Organism: Mus musculus.

- Creb1 physically associates with Trac enhancer (physical association; Trac DNA). chromatin immunoprecipitation assay, thymocyte, PMID 19596981